Organism: Magnetococcus marinus (strain ATCC BAA-1437 / JCM 17883 / MC-1)

Member: Elongation factor P, gene efp (Mmc1_0948), UniProt A0L673
  Location: Cytoplasm
  Function: Involved in peptide bond synthesis. Stimulates efficient translation and peptide-bond synthesis on native or reconstituted 70S ribosomes in vitro. Probably functions indirectly by altering the affinity of the ribosome for aminoacyl-tRNA, thus increasing their reactivity as acceptors for peptidyl transferase.
  Evidence for the pathway: by sequence model

Pathway: polypeptide chain elongation (protein biosynthesis) in Magnetococcus marinus (strain ATCC BAA-1437 / JCM 17883 / MC-1).
